gluconic acid
Xenopus laevis, Comparative Toxicogenomics Database, MeSH C030691

Interactions in context:
- SLC12A6 protein results in increased transport of gluconic acid (PMID 11443066)
